Reaction: NAD+ + H2O + 6-Oxohexanoate <-> NADH + H+ + Adipate (SABIO-RK)

Homo sapiens: L-glutamate gamma-semialdehyde dehydrogenase (EC 1.2.1.88).
  - H2O + 6-Oxohexanoate + NAD+ => H+ + NADH + Adipate; rate law Michaelis-Menten; pH 7, 25 °C; concentration(NAD+) 0.0005 M, Vmax 3.167e-05 mol s^-1 g^-1, Vmax/Km(6-Oxohexanoate) 3.517 l g^-1 s^-1, concentration(6-Oxohexanoate) 4e-06 to 1.8e-05 M, Km(6-Oxohexanoate) 9e-06 M
  - 6-Oxohexanoate + H2O + NAD+ => NADH + Adipate + H+; rate law Michaelis-Menten; pH 8.5, 25 °C; concentration(NAD+) 0.0005 M, Km(6-Oxohexanoate) 2e-05 M, Vmax 3.667e-05 mol s^-1 g^-1, concentration(6-Oxohexanoate) 7e-06 to 0.00023 M, Vmax/Km(6-Oxohexanoate) 1.833 l g^-1 s^-1
Rattus norvegicus: L-glutamate gamma-semialdehyde dehydrogenase (EC 1.2.1.88), Aldh4a1 (P0C2X9). Source: Pyrroline 5-carboxylate dehydrogenase of the mitochondrial matrix of rat liver. Purification, physical and kinetic characteristics (PMID 2211729).
  - H2O + 6-Oxohexanoate + NAD+ => H+ + NADH + Adipate; tissue liver; pH 8.5; specific enz. activity 0.0004517 katal g^-1, Km(6-Oxohexanoate) 7e-05 M, concentration(NAD+) 0.0005 M, Vmax 1.633e-08 M s^-1 g^-1, Vmax/Km(6-Oxohexanoate) 0.0002333 s^-1 g^-1